MNXR96082: D-aspartate transport via Na, H symport and K antiport

Reaction: PMF [side 1] + D-Aspartate [side 1] + 3 Na(+) [side 1] + K(+) [side 2] = PMF [side 2] + D-Aspartate [side 2] + 3 Na(+) [side 2] + K(+) [side 1]
Mass and charge balanced. Transport between compartments.
Compounds:
- PMF (MNXM01; mnx:PMF), H, charge 1, SMILES [H+]
- D-Aspartate (MNXM1364498; biggM:asp__D)
- Na(+) (MNXM27; chebi:29101), Na, charge 1, SMILES [Na+]
- K(+) (MNXM95; chebi:29103), K, charge 1, SMILES [K+]

The same reaction in each source database:
- BiGG ASPDt6 (D-aspartate transport via Na, H symport and K antiport): H+ [cytosol] + 3 Sodium [cytosol] + Potassium [extracellular] + D-Aspartate [cytosol] = Potassium [cytosol] + H+ [extracellular] + 3 Sodium [extracellular] + D-Aspartate [extracellular]
